A compound

## Properties
* Formula: C20H29N10O22P5
* Exact mass: 916.0146
* Mol weight: 916.37

## Reactions
* this compound + H2O <=> ATP + ADP (R09880, EC 3.6.1.61)
* this compound + H2O <=> Adenosine tetraphosphate + AMP (R09882, EC 3.6.1.60)

This compound is Bis(5'-adenosyl) pentaphosphate.
KEGG compound C04058
Also called: P1,P5-Bis(5'-adenosyl)pentaphosphate

## Cross-references
* CAS: 41708-91-2
* PubChem: 6757
* ChEBI: 28898
* PDB-CCD: AP5[PDBj]
* NIKKAJI: J278.253G
